Organisms with evidence: Escherichia coli K-12 substr. MG1655
Source: MetaCyc

Steps:
1. D-erythrose 4-phosphate + NAD+ + H2O => 4-phospho-D-erythronate + NADH + 2 H+ (EC 1.2.1.72)
   enzyme: D-erythrose-4-phosphate dehydrogenase [Escherichia coli], encoded by epd (b2927); inhibited by pyridoxal 5'-phosphate; located in cytosol
2. 4-phospho-D-erythronate + NAD+ => H+ + (3R)-3-hydroxy-2-oxo-4 phosphooxybutanoate + NADH (EC 1.1.1.290)
   enzyme: erythronate-4-phosphate dehydrogenase [Escherichia coli], encoded by pdxB (b2320); cofactors: NAD+; located in cytosol
3. (3R)-3-hydroxy-2-oxo-4 phosphooxybutanoate + L-glutamate <=> 4-phosphooxy-L-threonine + 2-oxoglutarate (EC 2.6.1.52)
   enzyme: phosphoserine aminotransferase [Homo sapiens], encoded by PSAT1 (Q9Y617)
   enzyme: phosphohydroxythreonine aminotransferase [Escherichia coli], encoded by serC (b0907); cofactors: pyridoxal 5'-phosphate; located in cytosol
4. 4-phosphooxy-L-threonine + NAD+ => 3-amino-1-hydroxyacetone 1-phosphate + CO2 + NADH (EC 1.1.1.262)
   enzyme: 4-hydroxythreonine-4-phosphate dehydrogenase [Escherichia coli], encoded by pdxA (b0052); cofactors: Zn2+; located in cytosol
5. H+ + pyruvate + D-glyceraldehyde 3-phosphate => 1-deoxy-D-xylulose 5-phosphate + CO2 (EC 2.2.1.7)
   enzyme: 1-deoxy-D-xylulose-5-phosphate synthase [Croton stellatopilosus], encoded by dxs (A7BKB8)
   enzyme: 1-deoxyxylulose-5-phosphate synthase [Bacillus subtilis], encoded by dxs (BSU24270)
   enzyme: 1-deoxy-D-xylulose-5-phosphate synthase [Escherichia coli], encoded by dxs (b0420); cofactors: thiamine diphosphate; inhibited by fluoropyruvate (competitive), methyl-acetylphosphonate (competitive); located in cytosol
   enzyme: 1-deoxy-D-xylulose 5-phosphate synthase [Arabidopsis thaliana], encoded by CLA1 (At4g15560)
6. 1-deoxy-D-xylulose 5-phosphate + 3-amino-1-hydroxyacetone 1-phosphate => H+ + pyridoxine 5'-phosphate + phosphate + 2 H2O (EC 2.6.99.2)
   enzyme: pyridoxine 5'-phosphate synthase [Escherichia coli], encoded by pdxJ (b2564); located in cytosol
   follows step 4
7. oxygen + pyridoxine 5'-phosphate => hydrogen peroxide + pyridoxal 5'-phosphate (EC 1.4.3.5)
   enzyme: pyridoxine 5'-phosphate oxidase [Saccharomyces cerevisiae], encoded by PDX3 (YBR035C); cofactors: FMN
   enzyme: pyridoxine 5'-phosphate oxidase [Escherichia coli], encoded by pdxH (b1638); cofactors: FMN; inhibited by pyridoxal 5'-phosphate (mixed), 4-deoxypyridoxine 5'-phosphate (competitive); located in cytosol
   enzyme: pyridoxine 5'-phosphate oxidase [Arabidopsis thaliana], encoded by PPOX3 (At5g49970)
   enzyme: pyridoxine 5'-phosphate oxidase II, gene not recorded (protein pyridoxine/pyridoxamine 5'-phosphate oxidase); inhibited by Zn2+, Hg2+, Cd2+
   enzyme: pyridoxine-5'-phosphate oxidase [Homo sapiens], encoded by PNPO (Q9NVS9)
   enzyme: pyridoxine 5'-phosphate oxidase I, gene not recorded

Genes (12): epd, pdxB, PSAT1, serC, pdxA, dxs, CLA1, pdxJ, PDX3, pdxH, PPOX3, PNPO

This is the pathway pyridoxal 5'-phosphate biosynthesis I

Identifier: PYRIDOXSYN-PWY
Synonyms: vitamin B6 biosynthesis; deoxyxylulose-dependent pyridoxal 5'-phosphate biosynthesis
Pathway class: Vitamin B6 Biosynthesis
Part of: superpathway of pyridoxal 5'-phosphate biosynthesis and salvage
Expected taxonomic range: Bacteria
References: PMID 11701851, 17822383, 12686115, 7748903, 1537800, 15242009, 12896974, 9696782

Summary:
General Background

Vitamin B6 is a group term for pyridoxal (PL), pyridoxine (PN), pyridoxamine (PM) and their 5'-phosphorylated derivatives pyridoxal 5'-phosphate (PLP), pyridoxine 5'-phosphate (PNP) and pyridoxamine 5'-phosphate (PMP), which are also referred to as vitamers. Pyridoxal 5'-phosphate (PLP) is the biochemically active form, and is an essential cofactor in all living systems [PMID 7748903]. It plays an important role in amino acid and carbohydrate metabolism and has recently been implicated in singlet oxygen resistance [PMID 11701851]. Most bacteria, archaebacteria, fungi, and plants synthesize PLP in a single reaction, as described in pyridoxal 5'-phosphate biosynthesis II, although some bacteria, such as Escherichia coli, use a longer, more complex pathway (pyridoxal 5'-phosphate biosynthesis I) [PMID 9696782, 12896974]. Animals do not synthesize this compound, making it an essential nutrient in their diet.

PLP is an essential cofactor of numerous metabolic enzymes, predominantly in amino acid metabolism. It is one of the most versatile cofactors and participates in transamination, decarboxylation, racemization, Cα-Cβ cleavage and α-β elimination reactions. In humans this vitamin has a role in numerous functions ranging from modulation of hormone function to potent antioxidant activity.

About This Pathway

The biosynthesis of this vitamin was thoroughly studied in Escherichia coli and involves two branches with seven enzymatic steps. In one branch, the sequential action of the enzymes Epd, PdxB and SerC results in the convesrion of erythrose 4-phosphate into 4-phosphohydroxy-L-threonine. The latter then undergoes oxidation and decarboxylation by PdxA to form 3-hydroxy-1-aminoacetone phosphate. In the other branch, deoxyxylulose 5-phosphate (DXP) is derived from glyceraldehyde 3-phosphate (GAP) and pyruvate by the action of Dxs. The products of the two branches, i.e. 3-hydroxy-1-aminoacetone phosphate and DXP, are then condensed by PdxJ to form PNP, which enters the salvage pathway to undergo oxidation by PdxH to form the PLP cofactor.

From the six pdx genes, two of them, epd and serC, are involved in other metabolic processes, but pdxA, pdxB, pdxJ and pdxH are unique for PLP biosynthesis [PMID 1537800]. PdxJ, the PNP synthase is the key ezyme that catalyzes a multistep ring closure yielding PNP and inorganic phosphate (Pi). This is the last step in the de novo synthetic pathway.

This topic has been reviewed in [PMID 17822383, 15242009, 12686115].

An alternative DXP-independent pathway for PNP biosynthesis is described at pyridoxal 5'-phosphate biosynthesis II.
